Congenital disorder of deglycosylation
KEGG disease H02767
Category: Inherited metabolic disorder

Congenital disorder of deglycosylation (CDDG) is caused by loss of function of enzymes involved in free oligosaccharide (fOS) metabolism. FOSs are soluble oligosaccharide species generated during N-glycosylation of proteins. NGLY1 deficiency (CDDG1) is a rare autosomal recessive disorder associated with neurological dysfunction, abnormal tear production, and liver disease. Recently, it has been reported that impaired catabolism of fOSs due to MAN2C1 variants causes a neurodevelopmental disorder.

Genes
  (CDDG1) NGLY1 (N-glycanase 1)
  (CDDG2) MAN2C1 (mannosidase alpha class 2C member 1)

Classification
  Human diseases in ICD-11 classification > 05 Endocrine, nutritional or metabolic diseases > Metabolic disorders > Inborn errors of metabolism > 5C54  Inborn errors of glycosylation or other specified protein modification

Cross-references
  ICD-11: 5C54.0
  OMIM: 615273 619775

References
  Lam C et al. Prospective phenotyping of NGLY1-CDDG, the first congenital disorder of deglycosylation. Genet Med 19:160-168 (2017) PMID:27388694 [CDDG1]
  Enns GM et al. Mutations in NGLY1 cause an inherited disorder of the endoplasmic reticulum-associated degradation pathway. Genet Med 16:751-8 (2014) PMID:24651605 [CDDG1]
  Maia N et al. Impaired catabolism of free oligosaccharides due to MAN2C1 variants causes a neurodevelopmental disorder. Am J Hum Genet 109:345-360 (2022) PMID:35045343 [CDDG2]
